enviPath rule Nitroguanidine derivative > Urea derivative: [#7:7]\[#6:1](-[#7:8])=[#7]\?[#7+](-[#8-])=O>>[#7:8]-[#6:1](-[#7:7])=O

[#7:7]\[#6:1](-[#7:8])=[#7]\?[#7+](-[#8-])=O
[#7:8]-[#6:1](-[#7:7])=O